KTR6 (SGD:S000005974)
GO-CAM causal activity model. Organism: Saccharomyces cerevisiae S288C.

Annotated activities:
- KTR6 has mannosylphosphate transferase activity [mutant phenotype: PMID 9218445]
- KTR6 acts in fungal-type cell wall organization [mutant phenotype: PMID 9090056]
- KTR6 acts in protein N-linked glycosylation [mutant phenotype: PMID 9218445]
Other statements:
- KTR6 (located in fungal-type vacuole) [high throughput direct assay: PMID 26928762]
- KTR6 (located in membrane) [direct assay: PMID 9218445]